Sunitinib-resistant PDGFR mutants

Organism: Homo sapiens
Source: Reactome R-HSA-9674401

Part of: Drug resistance of PDGFR mutants

Sunitinib is a class II TKI that is often used as a second-line treatment in PDGFR- and KIT-driven cancers that develop resistance to imatinib (reviewed in Corless et al, 2011; Klug et al, 2018). Sunintib is approved for the treatment of renal cell carcinoma, GIST and pancreatic tumors. A number of PDGFR mutations exhibit resistance to inhibition by sunitinib (Roskoski, 2007; reviewed in Roskoski, 2018; Klug et al, 2018).
PMID: 22089421, 29408302, 17367763, 29964125

Steps:

Step 1. D842V PDGFRA doesn't bind sunitinib
Sunitinib-resistant PDFGRA mutants include the D842V allele, occuring in the activation loop of the receptor, and the Y288C allele, which occurs in the extracellular domain and results in a version of the receptor that signals from intracellular compartments (Heinrich et al, 2008; Heinrich et al, 2012; Ip et al, 2019). Only the resistance of the D842V mutant is shown in this failed reaction.
Failed reaction: it does not take place, and no products form. Normal inputs: PDGFRA D842V [plasma membrane] + Sutent [cytosol]
Where:
  Sutent = sunitinib [Guide to Pharmacology:5713]
PMID: 22665524, 30389923, 18955458

Participating genes (1): PDGFRA